Published model iJS747: Glycine, serine and threonine metabolism
Organism: Geobacter sulfurreducens PCA
1 reaction and 4 genes.
The model file names no subsystems; reactions are grouped by the subsystem or pathway that their identifiers have in BiGG, VMH, KEGG or MetaCyc, so a group may be only a fragment of its pathway.

reaction | equation | compartment | EC | gene rule | PMID
part of glycine-cleavage complex | gly + h + lpro → alpro + co2 | cytoplasm | 1.4.4.2 | GSU2018 or (GSU0378 and GSU0377) or GSU0376 | -

Genes: GSU2018, GSU0378, GSU0377, GSU0376